Pathway: eIF5A hypusination
Organism: Methanosarcina mazei (strain ATCC BAA-159 / DSM 3647 / Goe1 / Go1 / JCM 11833 / OCM 88) (Methanosarcina frisia)

Class: Protein modification

Member: Probable deoxyhypusine synthase 1, gene dys1 (MM_2082), UniProt Q8PV89, EC 2.5.1.46
  [eIF5A protein]-L-lysine + spermidine = [eIF5A protein]-deoxyhypusine + propane-1,3-diamine [RHEA:33299]
  Cofactors: NAD(+)
  Function: Catalyzes the NAD-dependent oxidative cleavage of spermidine and the subsequent transfer of the butylamine moiety of spermidine to the epsilon-amino group of a specific lysine residue of the eIF-5A precursor protein to form the intermediate deoxyhypusine residue.
Member: Probable deoxyhypusine synthase 2, gene dys2 (MM_0287), UniProt Q8Q051, EC 2.5.1.46
  [eIF5A protein]-L-lysine + spermidine = [eIF5A protein]-deoxyhypusine + propane-1,3-diamine [RHEA:33299]
  Cofactors: NAD(+)
  Function: Catalyzes the NAD-dependent oxidative cleavage of spermidine and the subsequent transfer of the butylamine moiety of spermidine to the epsilon-amino group of a specific lysine residue of the eIF-5A precursor protein to form the intermediate deoxyhypusine residue.
